An enzyme

Reaction:
  Hydrolysis of the (1->3)-alpha-L-galactosidic linkages of neoagaro-oligosaccharides that are smaller than a hexamer, yielding 3,6-anhydro-L-galactose and D-galactose

This enzyme is alpha-neoagaro-oligosaccharide hydrolase.
EC 3.2.1.159
Class: Hydrolases > Glycosylases > Glycosidases, i.e. enzymes that hydrolyse O- and S-glycosyl compounds
Systematic name: alpha-neoagaro-oligosaccharide 3-glycohydrolase
Also called: alpha-neoagarooligosaccharide hydrolase; alpha-NAOS hydrolase

Comment:
  When neoagarohexaose is used as a substrate, the oligosaccharide is cleaved at the non-reducing end to produce 3,6-anhydro-L-galactose and agaropentaose, which is further hydrolysed to agarobiose and agarotriose. With neoagarotetraose as substrate, the products are predominantly agarotriose and 3,6-anhydro-L-galactose. In Vibrio sp. the actions of EC 3.2.1.81, beta-agarase and EC 3.2.1.159 can be used to degrade agarose to 3,6-anhydro-L-galactose and D-galactose.

History:
  EC 3.2.1.159 created 2006

References:
  Sugano Y et al. Purification and characterization of a novel enzyme, alpha-neoagarooligosaccharide hydrolase (alpha-NAOS hydrolase), from a marine bacterium, Vibrio sp. strain JT0107. J Bacteriol 176:6812-8 (1994) PMID:7961439
